Pathway: 2-deoxy-D-ribose 1-phosphate degradation
Organism: Pectobacterium carotovorum subsp. carotovorum (strain PC1)

Class: Carbohydrate degradation

Sub-pathway: D-glyceraldehyde 3-phosphate and acetaldehyde from 2-deoxy-alpha-D-ribose 1-phosphate
Step 1 of 2: Phosphopentomutase, gene deoB (PC1_0601), UniProt C6DKL9, EC 5.4.2.7
  2-deoxy-alpha-D-ribose 1-phosphate = 2-deoxy-D-ribose 5-phosphate [RHEA:27658]
  alpha-D-ribose 1-phosphate = D-ribose 5-phosphate [RHEA:18793]
  Cofactors: Mn(2+)
  Location: Cytoplasm
  Evidence for the pathway: by sequence model
Step 2 of 2: Deoxyribose-phosphate aldolase, gene deoC (PC1_1685), UniProt C6DEP1, EC 4.1.2.4
  2-deoxy-D-ribose 5-phosphate = D-glyceraldehyde 3-phosphate + acetaldehyde [RHEA:12821]
  Location: Cytoplasm
  Function: Catalyzes a reversible aldol reaction between acetaldehyde and D-glyceraldehyde 3-phosphate to generate 2-deoxy-D-ribose 5-phosphate.
  Evidence for the pathway: by sequence model
